A compound

## Properties
  Formula: C27H42O3
  Exact mass: 414.3134
  Mol weight: 414.62

## Pathways
  Longevity regulating pathway - worm (map04212)

The compound described above: Delta7-Dafachronic acid
KEGG compound C21077
Also called: 3-Keto-7,(5alpha)-cholestenoic acid; (25S)-Delta7-Dafachronic acid

## Cross-references
  PubChem: 295369339
  PDB-CCD: D7S[PDBj]
